L-rhamnose degradation in Pectobacterium carotovorum subsp. carotovorum (strain PC1)

Class: Carbohydrate degradation

Sub-pathway: glycerone phosphate from L-rhamnose
Step 1 of 3: L-rhamnose isomerase, gene rhaA (PC1_0419), UniProt C6DJR2, EC 5.3.1.14
  L-rhamnopyranose = L-rhamnulose [RHEA:23160]
  Cofactors: Mn(2+)
  Location: Cytoplasm
  Evidence for the pathway: by sequence model
Step 2 of 3: Rhamnulokinase, gene rhaB (PC1_0420), UniProt C6DJR3, EC 2.7.1.5
  L-rhamnulose + ATP = L-rhamnulose 1-phosphate + ADP + H(+) [RHEA:20117]
  Cofactors: Mg(2+)
  Function: Involved in the catabolism of L-rhamnose (6-deoxy-L-mannose). Catalyzes the transfer of the gamma-phosphate group from ATP to the 1-hydroxyl group of L-rhamnulose to yield L-rhamnulose 1-phosphate.
  Evidence for the pathway: by sequence model
Step 3 of 3: Rhamnulose-1-phosphate aldolase, gene rhaD (PC1_0418), UniProt C6DJR1, EC 4.1.2.19
  L-rhamnulose 1-phosphate = (S)-lactaldehyde + dihydroxyacetone phosphate [RHEA:19689]
  Cofactors: Zn(2+)
  Location: Cytoplasm
  Function: Catalyzes the reversible cleavage of L-rhamnulose-1-phosphate to dihydroxyacetone phosphate (DHAP) and L-lactaldehyde.
  Evidence for the pathway: by sequence model
